Pathway figure: Summary overview of the entire tetrapyrrole biosynthetic network
Paper: Biosynthesis of the modified tetrapyrroles—the pigments of life. Donald A. Bryant, et al. J Biol Chem. 2020 May 15;295(20):6888-6925. PMC7242693, F14

Caption: Summary overview of the entire tetrapyrrole biosynthetic network. Those aspects of life on Earth that depend on tetrapyrroles are shown at the periphery in boxes with black outlines, adjacent to color-coded squares that correspond to various tetrapyrroles. Color-coded boxes specify the functions of nearby tetrapyrroles. The colors used in this figure coordinate with the colored boxes associated with the names of end-product compounds in other figures in this article. The link to central metabolism is indicated, which provides the starting point for the entire network. Note that all compounds produced in this pathway ultimately are derived from uroporphyrinogen III. Note also that heme b arises as a respiratory cofactor and as a precursor of hemes c, d, and o and biliverdin IX. Heme b also arises separately in archaea and sulfate-reducing bacteria as a cofactor for nitrogen and sulfur metabolism.
